ITGB1: pathway-derived functional interactions
Reactome functional interaction network. Organism: Homo sapiens.

- ITGB1 acts on [activation, inhibition] PRKAR1A.
- ITGB1 acts on [activation, same complex, same reaction, shared input] JAK2.
- ITGB1 acts on [activation, same complex, shared input] HGF, MET, SHC1, VEGFA.
- ITGB1 acts on [activation, same complex] GRB2.
- ITGB1 acts on [activation, same reaction] RHOA.
- ITGB1 acts on [activation] ABL1, BIRC5, CASP3, CASP7, CDC42, CRKL, DPF2, EGF, EGFR, JAML, KDR, PIK3CA, PIK3R1, RPS6KB1, SRC.
- ITGB1 acts on [catalysis, same complex] FYN.
- ITGB1 acts on [catalysis] YAP1.
- ITGB1 acts on and is acted on by [activation, catalysis, same complex, shared input] PTK2, PTK2B.
- ITGB1 acts on and is acted on by [activation] PRKACA, PRKACB, PRKAR1B, RAC1.
- ITGB1 acts on and is inhibited (-) by [activation, inhibition] CDK4, FOXC1, FOXC2, ROBO2, SLIT2.
- ITGB1 inhibits (-) [inhibition, same complex, shared input] JAM2, JAM3, VCAM1.
- ITGB1 is acted on by [activation, same complex, same reaction, shared input] FN1.
- ITGB1 is acted on by [activation, same complex, shared input] CAPN1, HEL-S-105, TLN1.
- ITGB1 is acted on by [activation] CEACAM1, CEACAM6, CEACAM8, LRP8, MYLK, PTEN, PTP4A3, RELN, VLDLR.
- ITGB1 is acted on by [catalysis] AKT1.
- ITGB1 is acted on by [expression control] E2F1, EP300, HOXD3, PAX6.
- ITGB1 is functionally linked, without direction, to [same complex, same reaction, shared input] PLAU, PLAUR.
- ITGB1 is functionally linked, without direction, to [same complex, same reaction] CHRM1, CHRNA1, ITGAV.
- ITGB1 is functionally linked, without direction, to [same complex, shared input] ABI1, ACTB, ACTBL2, ACTG1, ACTN1, ACTN2, ACTN3, ACTN4, ADAM12, ADAM15, ADAM2, ADAM8, AGRN, ANGPT1, ANXA2, BSG, CAV1, CD14, CD9, CHL1, COL10A1, COL11A1, COL11A2, COL12A1, COL13A1, COL14A1, COL15A1, COL16A1, COL17A1, COL18A1, COL1A1, COL1A2, COL20A1, COL23A1, COL27A1, COL2A1, COL3A1, COL4A1, COL4A2, COL4A3, COL4A4, COL4A5, COL4A6, COL5A1, COL5A2, COL5A3, COL6A1, COL6A2, COL6A3, COL7A1, COL8A1, COL8A2, COL9A1, COL9A2, COL9A3, COMP, CSF2, CSF2RA, CSPG4, DAB1, DSPP, F13A1, FBN1, FGA, FGB, FGG, FLNA, FLNB, FLT4, GJA1, HSPG2, ILK, ITGA4, ITGA6, L1CAM, LAMA1, LAMA2, LAMA3, LAMA4, LAMA5, LAMB1, LAMB2, LAMB3, LAMB4, LAMC1, LAMC2, LAMC3, LTBP1, LUM, MDK, MYH2, NID1, NPNT, NTN4, PDE4D, PPP2CA, PPP2R2A, PTPN2, PXN, RAPSN, SAT1, SDC1, SDC2, SEMA7A, SPP1, SPTAN1, TEK, TGFB1, TGFB3, TGFBI, TGM2, THBS1, THBS2, TNC, VCL, VEGFC, VEGFD, VTN, VWF, YWHAZ.
- ITGB1 is functionally linked, without direction, to [same complex] ARHGEF6, ARHGEF7, BCAR1, CSK, DAG1, DKFZP666O0110, DMBT1, DMD, ITGA1, ITGA10, ITGA11, ITGA2, ITGA2B, ITGA3, ITGA5, ITGA7, ITGA8, ITGA9, ITGAD, ITGAE, ITGAL, ITGAM, ITGAX, MLC1, PAK2, PAK3, PAK4, PAK5, PAK6, TNS4.
- ITGB1 is functionally linked, without direction, to [same reaction] EYA1, HOXA11, HOXC11, HOXD11, ITGB3, PAX2, PRKCA, PTPRA, SDC4, WNT11.
- ITGB1 is functionally linked, without direction, to [shared input] ADAM28, CD81, IGSF8, ITGB4, LIMS1, NOLC1, PARVA, PARVB.
- ITGB1 is inhibited by (-) [inhibition] CAST, PRKAR2A, PRKAR2B.